Moco biosynthetic pathway in bacteria and humans
Identification of a cyclic nucleotide as a cryptic intermediate in molybdenum cofactor biosynthesis. Bradley M. Hover, et al. J Am Chem Soc. ;135(18):7019-7032. PMC3777439, Figure 1

(a) Moco biosynthetic pathway in bacteria and humans. The human enzymes are indicated in parenthesis. The symbols on GTP and cPMP indicate the source of the carbon and nitrogen atoms in cPMP as determined by isotope labeling studies,. P designates a phosphate group. 3′,8-cH2GTP is shown in brackets, as it had not been identified prior to this report. (b) Previous proposal for the functions of MoaA and MoaC with 2-amino-5-formylamino-6-ribofuranosylamino- 4-pyrimidinone triphosphate (6) as an intermediate,.(c) Previous proposal for the functions of MoaA and MoaC by Begley et al. Pyranopterin triphosphate 7 was proposed as the product of MoaA.

Text mining of the figure suggests these Homo sapiens genes: HARS2, MOCS3, MOCS2, OFCC1
